MNXR102947: Phospholipid: diacylglycerol acyltransferase (16:0)

Reaction: 1-octadec-9-enoyl-sn-glycerol 3-phosphate + Triacylglycerol (18:1(9Z)/18:1(11Z)/16:0) = 1,2-Diacyl-sn-glycerol (1-(9Z)-octadecenoyl,2-(11Z)-octadecenoyl, 18:1(9Z)/18:1(11Z)) + 1-(9Z)-octadecenoyl,2-hexadecanoyl-sn-glycerol 3-phosphate
Not balanced or not checked.
Compounds:
- 1-octadec-9-enoyl-sn-glycerol 3-phosphate (MNXM145555; biggM:1odec9eg3p)
- Triacylglycerol (18:1(9Z)/18:1(11Z)/16:0) (MNXM728647; biggM:tag1819Z18111Z160)
- 1,2-Diacyl-sn-glycerol (1-(9Z)-octadecenoyl,2-(11Z)-octadecenoyl, 18:1(9Z)/18:1(11Z)) (MNXM145573; biggM:12dgr1819Z18111Z)
- 1-(9Z)-octadecenoyl,2-hexadecanoyl-sn-glycerol 3-phosphate (MNXM145698; biggM:pa1819Z160)

The same reaction in each source database:
- BiGG PLDAGAT1819Z18111Z1602 (Phospholipid: diacylglycerol acyltransferase (16:0)): 1-octadec-9-enoyl-sn-glycerol 3-phosphate + Triacylglycerol (18:1(9Z)/18:1(11Z)/16:0) = 1,2-Diacyl-sn-glycerol (1-(9Z)-octadecenoyl,2-(11Z)-octadecenoyl, 18:1(9Z)/18:1(11Z)) + 1-(9Z)-octadecenoyl,2-hexadecanoyl-sn-glycerol 3-phosphate
